Regulator: DKK1
Type: protein
Organism: Homo sapiens
Identifier: O94907
Protein name: Dickkopf-related protein 1

Targets:
- DKK1 down-regulates WNT3A (indirect). PMID 19874086, PMID 22298955
- DKK1 up-regulates KREMEN1 by binding. PMID 12050670
- DKK1 up-regulates KREMEN2 by binding. PMID 12050670
- DKK1 down-regulates LRP6 by binding. PMID 11448771